paci_hyttinen_aaltosetala_severi_ventricularVersion (CellML model, repository Chaste/Chaste)

Publication: PMID 23722932

Component Membrane
  values: Vm = -0.074334 volt
  d(Vm)/dtime = -(i_K1 + i_to + i_Kr + i_Ks + i_CaL + i_NaK + i_Na + i_NaCa + i_PCa + i_f + i_b_Na + i_b_Ca - i_stim)
Component stim_mode
  values: stim_flag = 1, i_stim_Start = 0 second, i_stim_End = 800 second, i_stim_Amplitude = 5.57183 A per F, i_stim_Period = 1 second, i_stim_PulseDuration = 0.005 second
  i_stim = {stim_flag * i_stim_Amplitude / Cm if time >= i_stim_Start and time <= i_stim_End and time - i_stim_Start - floor((time - i_stim_Start) / i_stim_Period) * i_stim_Period <= i_stim_PulseDuration; otherwise 0}
Component current_blockers
  values: TTX_3uM = 0, TTX_10uM = 0, TTX_30uM = 0, E4031_30nM = 0, E4031_100nM = 0, nifed_3nM = 0, nifed_10nM = 0, nifed_30nM = 0, nifed_100nM = 0, Chromanol_iKs30 = 0, Chromanol_iKs50 = 0, Chromanol_iKs70 = 0, Chromanol_iKs90 = 0
Component electric_potentials
  values: PkNa = 0.03
  E_Na = R * T / F * ln(Nao / Nai)
  E_K = R * T / F * ln(Ko / Ki)
  E_Ks = R * T / F * ln((Ko + PkNa * Nao) / (Ki + PkNa * Nai))
  E_Ca = 0.5 * R * T / F * ln(Cao / Cai)
Component i_Na
  values: g_Na = 3671.23 S per F
  TTX_coeff = {0.18 if TTX_3uM = 1; 0.06 if TTX_10uM = 1; 0.02 if TTX_30uM = 1; otherwise 1}
  i_Na = TTX_coeff * g_Na * m^3 * h * j * (Vm - E_Na)
Component i_Na_m_gate
  values: m = 0.102953
  m_inf = 1 / (1 + exp(((-Vm) * 1000 - 34.1) / 5.9))^(1 / 3)
  alpha_m = 1 / (1 + exp(((-Vm) * 1000 - 60) / 5))
  beta_m = 0.1 / (1 + exp((Vm * 1000 + 35) / 5)) + 0.1 / (1 + exp((Vm * 1000 - 50) / 200))
  tau_m = 1 * alpha_m * beta_m / 1000
  d(m)/dtime = (m_inf - m) / tau_m
Component i_Na_h_gate
  values: h = 0.786927
  h_inf = 1 / sqrt(1 + exp((Vm * 1000 + 72.1) / 5.7))
  alpha_h = {0.057 * exp((-(Vm * 1000 + 80)) / 6.8) if Vm < -0.04; otherwise 0}
  beta_h = {2.7 * exp(0.079 * Vm * 1000) + 3.1 * 10^5 * exp(0.3485 * Vm * 1000) if Vm < -0.04; otherwise 0.77 / (0.13 * (1 + exp((Vm * 1000 + 10.66) / (-11.1))))}
  tau_h = {1.5 / ((alpha_h + beta_h) * 1000) if Vm < -0.04; otherwise 2.542 / 1000}
  d(h)/dtime = (h_inf - h) / tau_h
Component i_Na_j_gate
  values: j = 0.253943
  j_inf = 1 / sqrt(1 + exp((Vm * 1000 + 72.1) / 5.7))
  alpha_j = {((-25428) * exp(0.2444 * Vm * 1000) - 6.948 * 10^(-6) * exp((-0.04391) * Vm * 1000)) * (Vm * 1000 + 37.78) / (1 + exp(0.311 * (Vm * 1000 + 79.23))) if Vm < -0.04; otherwise 0}
  beta_j = {0.02424 * exp((-0.01052) * Vm * 1000) / (1 + exp((-0.1378) * (Vm * 1000 + 40.14))) if Vm < -0.04; otherwise 0.6 * exp(0.057 * Vm * 1000) / (1 + exp((-0.1) * (Vm * 1000 + 32)))}
  tau_j = 7 / ((alpha_j + beta_j) * 1000)
  d(j)/dtime = (j_inf - j) / tau_j
Component i_CaL
  values: g_CaL = 8.6357e-05 metre cube per F per s
  nifed_coeff = {0.93 if nifed_3nM = 1; 0.79 if nifed_10nM = 1; 0.56 if nifed_30nM = 1; 0.28 if nifed_100nM = 1; otherwise 1}
  i_CaL = g_CaL * 4 * Vm * F^2 / (R * T) * (Cai * exp(2 * Vm * F / (R * T)) - 0.341 * Cao) / (exp(2 * Vm * F / (R * T)) - 1) * d * f1 * f2 * fCa
Component i_CaL_d_gate
  values: d = 8.96088e-05
  d_infinity = 1 / (1 + exp((-(Vm * 1000 + 9.1)) / 7))
  alpha_d = 0.25 + 1.4 / (1 + exp(((-Vm) * 1000 - 35) / 13))
  beta_d = 1.4 / (1 + exp((Vm * 1000 + 5) / 5))
  gamma_d = 1 / (1 + exp(((-Vm) * 1000 + 50) / 20))
  tau_d = (alpha_d * beta_d + gamma_d) * 1 / 1000
  d(d)/dtime = (d_infinity - d) / tau_d
Component i_CaL_f1_gate
  values: f1 = 0.970412
  f1_inf = 1 / (1 + exp((Vm * 1000 + 26) / 3))
  tau_f1 = (20 + 1102.5 * exp(-((Vm * 1000 + 27)^2 / 15)^2) + 200 / (1 + exp((13 - Vm * 1000) / 10)) + 180 / (1 + exp((30 + Vm * 1000) / 10))) * constf1 / 1000
  constf1 = {1 + 1433 * (Cai - 50 * 1e-06) if f1_inf - f1 > 0; otherwise 1}
  d(f1)/dtime = (f1_inf - f1) / tau_f1
Component i_CaL_f2_gate
  values: f2 = 0.999966
  f2_inf = 0.33 + 0.67 / (1 + exp((Vm * 1000 + 35) / 4))
  constf2 = 1
  tau_f2 = (600 * exp((-(Vm * 1000 + 25)^2) / 170) + 31 / (1 + exp((25 - Vm * 1000) / 10)) + 16 / (1 + exp((30 + Vm * 1000) / 10))) * constf2 / 1000
  d(f2)/dtime = (f2_inf - f2) / tau_f2
Component i_CaL_fCa_gate
  values: fCa = 0.998925, tau_fCa = 0.002 second
  alpha_fCa = 1 / (1 + (Cai / 0.0006)^8)
  beta_fCa = 0.1 / (1 + exp((Cai - 0.0009) / 0.0001))
  gamma_fCa = 0.3 / (1 + exp((Cai - 0.00075) / 0.0008))
  fCa_inf = (alpha_fCa + beta_fCa + gamma_fCa) / 1.3156
  constfCa = {0 if Vm > -0.06 and fCa_inf > fCa; otherwise 1}
  d(fCa)/dtime = constfCa * (fCa_inf - fCa) / tau_fCa
Component i_Kr
  values: g_Kr = 29.8667 S per F
  E4031_coeff = {0.77 if E4031_30nM = 1; 0.5 if E4031_100nM = 1; otherwise 1}
  g_Kr_total = g_Kr * sqrt(Ko / 5.4)
  i_Kr = E4031_coeff * g_Kr_total * (Vm - E_K) * Xr1 * Xr2
Component i_Kr_Xr1_gate
  values: Xr1 = 0.00778547, L0 = 0.025, Q = 2.3
  V_half = 1000 * ((-R) * T / (F * Q) * ln((1 + Cao / 2.6)^4 / (L0 * (1 + Cao / 0.58)^4)) - 0.019)
  Xr1_inf = 1 / (1 + exp((V_half - Vm * 1000) / 4.9))
  alpha_Xr1 = 450 / (1 + exp((-45 - Vm * 1000) / 10))
  beta_Xr1 = 6 / (1 + exp((30 + Vm * 1000) / 11.5))
  tau_Xr1 = 1 * alpha_Xr1 * beta_Xr1 / 1000
  d(Xr1)/dtime = (Xr1_inf - Xr1) / tau_Xr1
Component i_Kr_Xr2_gate
  values: Xr2 = 0.432163
  Xr2_infinity = 1 / (1 + exp((Vm * 1000 + 88) / 50))
  alpha_Xr2 = 3 / (1 + exp((-60 - Vm * 1000) / 20))
  beta_Xr2 = 1.12 / (1 + exp((-60 + Vm * 1000) / 20))
  tau_Xr2 = 1 * alpha_Xr2 * beta_Xr2 / 1000
  d(Xr2)/dtime = (Xr2_infinity - Xr2) / tau_Xr2
Component i_Ks
  values: g_Ks = 2.041 S per F
  Chromanol_coeff = {0.7 if Chromanol_iKs30 = 1; 0.5 if Chromanol_iKs50 = 1; 0.3 if Chromanol_iKs70 = 1; 0.1 if Chromanol_iKs90 = 1; otherwise 1}
  g_Ks_total = g_Ks * (1 + 0.6 / (1 + (3.8 * 1e-05 / Cai)^1.4))
  i_Ks = Chromanol_coeff * g_Ks_total * (Vm - E_Ks) * Xs^2
Component i_Ks_Xs_gate
  values: Xs = 0.0322945
  Xs_infinity = 1 / (1 + exp(((-Vm) * 1000 - 20) / 16))
  alpha_Xs = 1100 / sqrt(1 + exp((-10 - Vm * 1000) / 6))
  beta_Xs = 1 / (1 + exp((-60 + Vm * 1000) / 20))
  tau_Xs = 1 * alpha_Xs * beta_Xs / 1000
  d(Xs)/dtime = (Xs_infinity - Xs) / tau_Xs
Component i_K1
  values: g_K1 = 28.1492 S per F
  alpha_K1 = 3.91 / (1 + exp(0.5942 * (Vm * 1000 - E_K * 1000 - 200)))
  beta_K1 = ((-1.509) * exp(0.0002 * (Vm * 1000 - E_K * 1000 + 100)) + exp(0.5886 * (Vm * 1000 - E_K * 1000 - 10))) / (1 + exp(0.4547 * (Vm * 1000 - E_K * 1000)))
  XK1_inf = alpha_K1 / (alpha_K1 + beta_K1)
  g_K1_total = g_K1 * sqrt(Ko / 5.4)
  i_K1 = g_K1_total * XK1_inf * (Vm - E_K)
Component i_f
  values: g_f = 30.1031 S per F, E_f = -0.017 volt
  i_f = g_f * Xf * (Vm - E_f)
Component i_f_Xf_gate
  values: Xf = 0.100615
  Xf_infinity = 1 / (1 + exp((Vm * 1000 + 77.85) / 5))
  tau_Xf = 1900 / (1 + exp((Vm * 1000 + 15) / 10)) / 1000
  d(Xf)/dtime = (Xf_infinity - Xf) / tau_Xf
Component i_b_Na
  values: g_b_Na = 0.9 S per F
  i_b_Na = g_b_Na * (Vm - E_Na)
Component i_b_Ca
  values: g_b_Ca = 0.69264 S per F
  i_b_Ca = g_b_Ca * (Vm - E_Ca)
Component i_NaK
  values: Km_K = 1 millimolar, Km_Na = 40 millimolar, PNaK = 1.84142 A per F
  i_NaK = PNaK * Ko / (Ko + Km_K) * Nai / (Nai + Km_Na) / (1 + 0.1245 * exp((-0.1) * Vm * F / (R * T)) + 0.0353 * exp((-Vm) * F / (R * T)))
Component i_NaCa
  values: kNaCa = 4900 A per F, alpha = 2.85714, gamma = 0.35, Ksat = 0.1, KmCa = 1.38 millimolar, KmNai = 87.5 millimolar
  i_NaCa = kNaCa * (exp(gamma * Vm * F / (R * T)) * Nai^3 * Cao - exp((gamma - 1) * Vm * F / (R * T)) * Nao^3 * Cai * alpha) / ((KmNai^3 + Nao^3) * (KmCa + Cao) * (1 + Ksat * exp((gamma - 1) * Vm * F / (R * T))))
Component i_PCa
  values: g_PCa = 0.4125 A per F, KPCa = 0.0005 millimolar
  i_PCa = g_PCa * Cai / (Cai + KPCa)
Component i_to
  values: g_to = 29.9038 S per F
  i_to = g_to * (Vm - E_K) * q * r
Component i_to_q_gate
  values: q = 0.839296
  q_inf = 1 / (1 + exp((Vm * 1000 + 53) / 13))
  tau_q = (6.06 + 39.102 / (0.57 * exp((-0.08) * (Vm * 1000 + 44)) + 0.065 * exp(0.1 * (Vm * 1000 + 45.93)))) / 1000
  d(q)/dtime = (q_inf - q) / tau_q
Component i_to_r_gate
  values: r = 0.0057329
  r_inf = 1 / (1 + exp((-(Vm * 1000 - 22.3)) / 18.75))
  tau_r = (2.75352 + 14.4052 / (1.037 * exp(0.09 * (Vm * 1000 + 30.61)) + 0.369 * exp((-0.12) * (Vm * 1000 + 23.84)))) / 1000
  d(r)/dtime = (r_inf - r) / tau_r
Component model_parameters
  values: Cao = 1.8 millimolar, Nao = 151 millimolar, Ki = 150 millimolar, Ko = 5.4 millimolar, Cm = 9.87109e-11 farad, Vc = 8800 micrometre cube, V_SR = 583.73 micrometre cube, R = 8.31447 joule per mole kelvin, T = 310 kelvin, F = 96485.3 coulomb per mole
Component sodium_dynamics
  values: Nai = 10.9248 millimolar
  d(Nai)/dtime = (-Cm) * (i_Na + i_b_Na + 3 * i_NaK + 3 * i_NaCa) / (F * Vc * 1e-18)
Component calcium_dynamics
  values: Cai = 1.80774e-05 millimolar, Ca_SR = -0.273423 millimolar, a_rel = 16.464 millimolar per second, b_rel = 0.25 millimolar, c_rel = 8.232 millimolar per second, g = 1, tau_g = 0.002 second, Kup = 0.00025 millimolar, Buf_C = 0.25 millimolar, Buf_SR = 10 millimolar, Kbuf_C = 0.001 millimolar, Kbuf_SR = 0.3 millimolar, VmaxUp = 0.56064 millimolar per second, V_leak = 0.00044444 per second
  i_rel = (c_rel + a_rel * Ca_SR^2 / (b_rel^2 + Ca_SR^2)) * d * g * 0.0411
  i_up = VmaxUp / (1 + Kup^2 / Cai^2)
  i_leak = (Ca_SR - Cai) * V_leak
  g_inf = {1 / (1 + (Cai / 0.00035)^6) if Cai <= 0.00035; otherwise 1 / (1 + (Cai / 0.00035)^16)}
  const2 = {0 if g_inf > g and Vm > -0.06; otherwise 1}
  d(g)/dtime = const2 * (g_inf - g) / tau_g
  Cai_bufc = 1 / (1 + Buf_C * Kbuf_C / (Cai + Kbuf_C)^2)
  Ca_SR_bufSR = 1 / (1 + Buf_SR * Kbuf_SR / (Ca_SR + Kbuf_SR)^2)
  d(Cai)/dtime = Cai_bufc * (i_leak - i_up + i_rel - (i_CaL + i_b_Ca + i_PCa - 2 * i_NaCa) * Cm / (2 * Vc * F * 1e-18))
  d(Ca_SR)/dtime = Ca_SR_bufSR * Vc / V_SR * (i_up - (i_rel + i_leak))